Caption: Proposed metabolic pathways connecting galactose with GDP-glucose. The ability of SVEN_2781 to produce GDP-glucose was established in this study. The conversion of galactose 1-phosphate to glucose 1-phosphate probably occurs via the epimerization of an NDP-galactose in a Leloir-type pathway (). Glc6P, glucose 6-phosphate; Glc1P, glucose 1-phosphate; Gal, galactose; Gal1P, galactose 1-phosphate; GDPGlc, GDP-glucose; T6P, trehalose 6-phosphate; M1P, maltose 1-phosphate.
Paper: The Production and Utilization of GDP-glucose in the Biosynthesis of Trehalose 6-Phosphate by Streptomyces venezuelae. Matías D. Asención Diez, et al. J Biol Chem. 2017 Jan 20;292(3):945-954. PMC5247666, F1
Pathway figure: Proposed metabolic pathways connecting galactose with GDP-glucose
